LacI family transcriptional regulator, gluconate utilization system Gnt-II transcriptional activator
KEGG ortholog K06146
Symbol: idnR, gntH

Functional classification:
KEGG Orthology (KO) > Brite Hierarchies > Protein families: genetic information processing > Transcription factors
Transcription factors > Prokaryotic type > Helix-turn-helix > LacI family

Genes in model organisms:
Escherichia coli K-12 MG1655: idnR

Cross-references:
COG: COG1609

References:
Bausch C et al. Sequence analysis of the GntII (subsidiary) system for gluconate metabolism reveals a novel pathway for L-idonic acid catabolism in Escherichia coli. J Bacteriol 180:3704-10 (1998) PMID:9658018
